Recon 2: Pyrimidine catabolism
Organism: Homo sapiens
35 reactions and 29 genes.

1. Cytosine deaminase (CSND), EC 3.5.4.1
   H2O + H+ + cytosine -> Ammonium + uracil  (cytosol)
   Note: JLR. Part of a famous suicide gene combination with 5-fluorocytosine

2. dihydrouracil dehydrogenase (NADP) (DURAD), EC 1.3.1.2
   NADP+ + 5,6-dihydrouracil <-> H+ + NADPH + uracil  (cytosol)
   Genes: DPYD
   Evidence: PMID 1512248, 8221682
   Note: _01-26-05 IT based on Lu et al., JBC,1992,24,17102-17109

3. pyrimidine-nucleoside phosphorylase (uracil) (PYNP2r), EC 2.4.2.2
   phosphate + Uridine <-> uracil + alpha-D-Ribose 1-phosphate  (cytosol)
   Genes: (UPP1) or (UPP2) or (UPP1)
   Evidence: PMID 11278417, 12084455, 12849978, 7488099
   Note: JLR- added reversible form of PYNP2

4. D-3-Amino-isobutanoate:pyruvate aminotransferase, mitochondrial (D3AIBTm), EC 2.6.1.40
   pyruvate + D-3-Amino-isobutanoate <-> 2-methyl-3-oxopropanoate + L-alanine  (mitochondrion)
   Genes: AGXT2
   Evidence: PMID 5773299

5. (R)-3-Amino-2-methylpropanoate:2-oxoglutarate aminotransferase EC:2.6.1.22 (r0483)
   2-Oxoglutarate + D-3-Amino-isobutanoate <-> 2-methyl-3-oxopropanoate + L-glutamate(1-)  (mitochondrion)
   Genes: ABAT
   Evidence: PMID 5773299

6. dihydropyrimidinase (5,6-dihydrouracil) (DHPM1), EC 3.5.2.2
   H2O + 5,6-dihydrouracil -> H+ + N-carbamoyl-beta-alaninate  (cytosol)
   Genes: (DPYS) or (DPYSL3) or (DPYSL2)
   Evidence: PMID 8973361

7. b-ureidopropionase (UPPN), EC 3.5.1.6
   H2O + 2 H+ + N-carbamoyl-beta-alaninate -> Ammonium + CO2 + beta-alanine  (cytosol)
   Genes: UPB1
   Evidence: PMID 10542323, 12450676

8. 5'-nucleotidase (UMP) (NTD2), EC 3.1.3.5
   H2O + UMP -> phosphate + Uridine  (cytosol)
   Genes: NT5C3A
   Evidence: PMID 11795870
   Note: Wide specificity for 5'-nucleotides Also see EC 3.1.3.31

9. 5'-nucleotidase (UMP), lysosome (NTD2l), EC 3.1.3.5
   H2O + UMP -> phosphate + Uridine  (lysosome)
   Genes: (ACP2) or (ACP3) or (ACP6) or (ACP5)
   Note: Wide specificity for 5'-nucleotides Also see EC 3.1.3.31 IT

10. 5'-nucleotidase (dCMP), lysosomal (NTD3l), EC 3.1.3.5
   H2O + dCMP -> phosphate + Deoxycytidine  (lysosome)
   Genes: (ACP2) or (ACP3) or (ACP6) or (ACP5)
   Note: Wide specificity for 5'-nucleotides Also see EC 3.1.3.31 IT

11. 5'-nucleotidase (CMP) (NTD4), EC 3.1.3.5
   H2O + CMP -> phosphate + Cytidine  (cytosol)
   Genes: (NT5C3A) or (NT5C2) or (NT5C1A) or (NT5C) or (NT5E) or (NT5C1B)
   Evidence: PMID 11795870
   Note: Wide specificity for 5'-nucleotides Also see EC 3.1.3.31

12. cytidine deaminase (CYTD), EC 3.5.4.5
   H2O + H+ + Cytidine -> Ammonium + Uridine  (cytosol)
   Genes: (CDA) or (AICDA)
   Evidence: PMID 14744791, 15087440, 7923172, 8001985, 8422236

13. 5'-nucleotidase (CMP), lysosome (NTD4l), EC 3.1.3.5
   H2O + CMP -> phosphate + Cytidine  (lysosome)
   Genes: (ACP2) or (ACP3) or (ACP6) or (ACP5)
   Note: Wide specificity for 5'-nucleotides Also see EC 3.1.3.31 IT

14. 5'-nucleotidase (dTMP) (NTD5), EC 3.1.3.5
   H2O + dTMP -> phosphate + Thymidine  (cytosol)
   Genes: (NT5C) or (NT5C2) or (NT5C1A) or (NT5C3A) or (NT5E) or (NT5C1B)
   Evidence: PMID 4291247
   Note: Wide specificity for 5'-nucleotides Also see EC 3.1.3.31. Not clear whether it is cytosolic but enzymes in this metabolism often are

15. thymidine phosphorylase (TMDPP), EC 2.4.2.4
   phosphate + Thymidine <-> 2-Deoxy-D-ribose 1-phosphate + Thymine  (cytosol)
   Genes: TYMP
   Evidence: PMID 7028324, 718961, 9693094

16. 2-deoxy-D-ribose 1-phosphate phosphorylase (2DR1PP), EC 3.1.3.10
   H2O + 2-Deoxy-D-ribose 1-phosphate -> phosphate + 2-deoxy-D-ribose  (cytosol)
   Evidence: PMID 9693094

17. dihydrothymin dehydrogenase (NADP) (DURAD2), EC 1.3.1.2
   NADP+ + 5,6-dihydrothymine <-> H+ + NADPH + Thymine  (cytosol)
   Genes: DPYD
   Evidence: PMID 1512248, 8221682
   Note: _01-26-05 IT based on Lu et al., JBC,1992,24,17102-17109

18. 5,6-Dihydrothymine:NAD+ oxidoreductase Pyrimidine metabolism EC:1.3.1.1 (r0330)
   H+ + NADH + Thymine -> NAD+ + 5,6-dihydrothymine  (cytosol)
   Evidence: PMID 1260500, 8615641

19. dihydropyrimidinase (dihydrothymine) (DHPM2), EC 3.5.2.2
   H2O + 5,6-dihydrothymine -> H+ + 3-Ureidoisobutyrate  (cytosol)
   Genes: DPYS
   Note: Also acts on dihydrothymine and hydantoin. Found not specific evidence in PubMed, but Dihydropyrimidinase is supposed to be in cytosol and catalyze this reaction. Old information

20. beta-ureidopropionase (D-3-amino-isobutanoate forming) (BUP2), EC 3.5.1.6
   H2O + 2 H+ + 3-Ureidoisobutyrate -> Ammonium + CO2 + D-3-Amino-isobutanoate  (cytosol)
   Genes: UPB1
   Evidence: PMID 11508704, 5773299

21. 5'-nucleotidase (dTMP), lysosomal (NTD5l), EC 3.1.3.5
   H2O + dTMP -> phosphate + Thymidine  (lysosome)
   Genes: (ACP2) or (ACP3) or (ACP6) or (ACP5)
   Note: Wide specificity for 5'-nucleotides Also see EC 3.1.3.31 IT

22. CTP diphosphohydrolase Pyrimidine metabolism EC:3.6.1.5 (r0149)
   H2O + CTP <-> H+ + phosphate + CDP  (extracellular space)
   Genes: ENTPD1 or ENTPD3 or ENTPD8
   Evidence: PMID 15652174, 16752921, 17095758

23. CDP diphosphohydrolase Pyrimidine metabolism EC:3.6.1.5 (r0139)
   H2O + CDP <-> H+ + phosphate + CMP  (extracellular space)
   Genes: ENTPD1 or ENTPD3 or ENTPD8
   Evidence: PMID 15652174, 16752921, 17095758

24. Uridine triphosphate pyrophosphohydrolase Pyrimidine metabolism EC:3.6.1.19 (r0166)
   H2O + UTP -> H+ + UMP + Diphosphate  (extracellular space)
   Genes: ITPA
   Evidence: PMID 15652174, 16752921, 17095758

25. 5,6-Dihydrouracil:NAD+ oxidoreductase Pyrimidine metabolism EC:1.3.1.1 (r0236)
   NAD+ + 5,6-dihydrouracil -> H+ + NADH + uracil  (cytosol)
   Evidence: PMID 1260500

26. 5,6-Dihydrothymine:NAD+ oxidoreductase Pyrimidine metabolism EC:1.3.1.1 (r0331)
   H+ + NADH + Thymine -> NAD+ + 5,6-dihydrothymine  (mitochondrion)
   Evidence: PMID 1260500, 8615641

27. 2-Deoxyguanosine 5-triphosphate pyrophosphohydrolase Purine metabolism EC:3.6.1.19 (r0410)
   H2O + dGTP <-> H+ + dGMP + Diphosphate  (extracellular space)
   Genes: ITPA
   Evidence: PMID 15652174, 16752921, 17095758

28. dTTP nucleotidohydrolase Pyrimidine metabolism EC:3.6.1.39 (r0497)
   H2O + dTTP <-> H+ + phosphate + dTDP  (extracellular space)
   Genes: ENTPD1 or ENTPD3 or ENTPD8
   Evidence: PMID 1320895, 6097526, 6297538

29. dTDP diphosphohydrolase Pyrimidine metabolism EC:3.6.1.5 (r0494)
   H2O + dTDP <-> H+ + phosphate + dTMP  (extracellular space)
   Genes: ENTPD1 or ENTPD3 or ENTPD8
   Evidence: PMID 15652174, 16752921, 17095758

30. dUTP diphosphatase (DUTPDP), EC 3.6.1.-, 3.6.1.23, 3.6.1.9
   H2O + dUTP -> H+ + Diphosphate + dUMP  (cytosol)

31. dCMP deaminase (DCMPDA), EC 3.5.4.12
   H2O + H+ + dCMP <-> Ammonium + dUMP  (cytosol)
   Genes: DCTD
   Evidence: PMID 7642519, 7685356

32. 5'-nucleotidase (dUMP) (NTD1), EC 3.1.3.5
   H2O + dUMP -> phosphate + Deoxyuridine  (cytosol)
   Genes: (NT5C) or (NT5C3A)
   Evidence: PMID 10899995
   Note: Wide specificity for 5'-nucleotides Also see EC 3.1.3.31

33. deoxycytidine deaminase (DCYTD), EC 3.5.4.14
   H2O + H+ + Deoxycytidine -> Ammonium + Deoxyuridine  (cytosol)
   Genes: (CDA) or (AICDA)
   Evidence: PMID 14744791, 15087440, 7923172, 8001985, 8422236

34. 5'-nucleotidase (dCMP) (NTD3), EC 3.1.3.5
   H2O + dCMP -> phosphate + Deoxycytidine  (cytosol)
   Genes: (NT5C1B) or (NT5C) or (NT5C1B) or (GUCA1A) or (NT5C1A) or (NT5C3A) or (NT5E)
   Evidence: PMID 11133996
   Note: Wide specificity for 5'-nucleotides Also see EC 3.1.3.31

35. ATP:deoxycitidine 5-phosphotransferase Pyrimidine metabolism EC:2.7.1.74 (r0377)
   ATP + Deoxycytidine -> ADP + H+ + dCMP  (cytosol)
   Genes: DCK
   Evidence: PMID 12036920, 1657002, 213049, 8399394, 9342341, 9593124

Genes: UPB1, CDA, AICDA, AGXT2, DCTD, DPYS, DPYSL3, DPYSL2, DPYD, NT5C, NT5C3A, ACP2, ACP3, ACP6, ACP5, NT5C1B, GUCA1A, NT5C1A, NT5E, NT5C2, UPP1, UPP2, TYMP, ENTPD1, ENTPD3, ENTPD8, ITPA, DCK, ABAT